Organism: Helicobacter pylori (strain DSM 105292 / G27)

Sub-pathway: chorismate from D-erythrose 4-phosphate and phosphoenolpyruvate
Step 2 of 7: 3-dehydroquinate synthase, gene aroB (HPG27_262), UniProt B5ZA49, EC 4.2.3.4
  7-phospho-2-dehydro-3-deoxy-D-arabino-heptonate = 3-dehydroquinate + phosphate [RHEA:21968]
  Cofactors: Co(2+), Zn(2+), NAD(+)
  Location: Cytoplasm
  Evidence for the pathway: by sequence model
Step 3 of 7: 3-dehydroquinate dehydratase, gene aroQ (HPG27_390), UniProt B5Z6F6, EC 4.2.1.10
  3-dehydroquinate = 3-dehydroshikimate + H2O [RHEA:21096]
  Function: Catalyzes a trans-dehydration via an enolate intermediate.
  Evidence for the pathway: by sequence model
Step 4 of 7: Shikimate dehydrogenase (NADP(+)), gene aroE (HPG27_1194), UniProt B5Z8P5, EC 1.1.1.25
  shikimate + NADP(+) = 3-dehydroshikimate + NADPH + H(+) [RHEA:17737]
  Evidence for the pathway: by sequence model
Step 5 of 7: Shikimate kinase, gene aroK (HPG27_144), UniProt B5Z9T2, EC 2.7.1.71
  shikimate + ATP = 3-phosphoshikimate + ADP + H(+) [RHEA:13121]
  Cofactors: Mg(2+)
  Location: Cytoplasm
  Evidence for the pathway: by sequence model
Step 6 of 7: 3-phosphoshikimate 1-carboxyvinyltransferase, gene aroA (HPG27_996), UniProt B5Z850, EC 2.5.1.19
  3-phosphoshikimate + phosphoenolpyruvate => 5-O-(1-carboxyvinyl)-3-phosphoshikimate + phosphate [RHEA:21256]
  Location: Cytoplasm
  Function: Catalyzes the transfer of the enolpyruvyl moiety of phosphoenolpyruvate (PEP) to the 5-hydroxyl of shikimate-3-phosphate (S3P) to produce enolpyruvyl shikimate-3-phosphate and inorganic phosphate.
  Evidence for the pathway: by sequence model
Step 7 of 7: Chorismate synthase, gene aroC (HPG27_625), UniProt B5Z736, EC 4.2.3.5
  5-O-(1-carboxyvinyl)-3-phosphoshikimate = chorismate + phosphate [RHEA:21020]
  Cofactors: FMNH2
  Function: Catalyzes the anti-1,4-elimination of the C-3 phosphate and the C-6 proR hydrogen from 5-enolpyruvylshikimate-3-phosphate (EPSP) to yield chorismate, which is the branch point compound that serves as the starting substrate for the three terminal pathways of aromatic amino acid biosynthesis. This reaction introduces a second double bond into the aromatic ring system.
  Evidence for the pathway: by sequence model

Pathway: chorismate biosynthesis (metabolic intermediate biosynthesis) in Helicobacter pylori (strain DSM 105292 / G27).
